Type: synthetic organic

Targets:
- dual specificity tyrosine phosphorylation regulated kinase 1A [DYRK1A] (inhibitor, inhibition; pIC50 9.7; human)
- dual specificity tyrosine phosphorylation regulated kinase 1B [DYRK1B] (inhibitor, inhibition; pIC50 9.6; human)

Ligand: compound 72 [WO2013026806]